Col4a2: innate immunity interactions
Curated in InnateDB. Organism: Mus musculus.

- Eed physically associates with Col4a2 (physical association). coimmunoprecipitation, stem cell, embryo, PMID 24457600